Type: synthetic organic, approved drug

Targets:
1. dipeptidyl peptidase 4 [DPP4] (inhibitor, inhibition; pIC50 8.0; human; PMID 35760756)
2. dipeptidyl peptidase 4 [DPP4] (inhibitor, inhibition; pKi 7.8; human; PMID 19149538)
3. dipeptidyl peptidase 8 [DPP8] (inhibitor, inhibition; pIC50 5.7; human; PMID 35760756)
4. dipeptidyl peptidase 9 [DPP9] (inhibitor, inhibition; pIC50 6.6; human; PMID 35760756)
5. TRPV4 [TRPV4] (activator, activation; pEC50 3.0; human; PMID 31735085)

Ligand: vildagliptin